Pathway figure: Pathway diagram showing the propagation of 13C label through citric acid cycle and anaplerotic intermediates
Paper: Application of Carbon-13 Isotopomer Analysis to Assess Perinatal Myocardial Glucose Metabolism in Sheep. Mukundan Ragavan, et al. Metabolites. 2021 Jan;11(1):33. PMC7824843, F4

Caption: Pathway diagram showing the propagation of 13C label through citric acid cycle and anaplerotic intermediates. Solid-filled circles represent 13C label and gradient-filled circles represent all possible isotopomers for each metabolite. Isotopomers generated in the first turn of citric acid cycle and anaplerotic fluxes are indicated by dashed and dot-dashed boxes respectively. Carbons are numbered in right-to-left and bottom-to-top directions. Multiple arrows indicate multi-step pathways (such as glycolysis). Metabolites are abbreviated as follows: GLC: glucose, PYR: pyruvate, LAC: lactate, AcCoA: acetyl-CoA, FFA: free fatty acids, OAA: oxaloacetate, AKG: α-ketoglutarate, GLU: glutamate, and SUC: succinate. Fluxes are abbreviated as follows: LDH: lactate dehydrogenase, PDH: pyruvate dehydrogenase, PC: pyruvate carboxylase, ACS: acetyl-CoA synthetase, and ANA: anaplerosis through succinate.
